Organism: Bacillus subtilis 168
Source: SubtiWiki

Genes in order:
1. levD (BSU_27070): fructose-specific PTS, EIIA component
2. levE (BSU_27060): fructose-specific PTS, EII component
3. levF (BSU_27050): fructose-specific PTS, EIIC component
4. levG (BSU_27040): fructose-specific fructose-specific PTS, EIID component
5. sacC (BSU_27030): levanase

Repressed by: ccpA
Activated by: levR
Sigma factor: sigL

Operon: levD to sacC operon
